ibuprofen
Type: chemical
Organism: Homo sapiens
Identifier: CHEBI:5855

Targets:
ibuprofen (chemical) down-regulates the activity of PTGS1 by chemical inhibition. PMID 9544212, PMID 9057869
ibuprofen (chemical) down-regulates the activity of PTGS2 by chemical inhibition. PMID 9057869, PMID 22091869